MLANA (Homo sapiens): relations recorded in Comparative Toxicogenomics Database

MLANA is affected by FR900359 [PMID 37730182]; N,N-diethyl-m-toluamide [PMID 27091632]; aflatoxin B1 [PMID 27153756]; belinostat [PMID 27188386]; benzo[a]pyrene [PMID 27901495]; bisphenol A [PMID 31601247]; clothianidin [PMID 31626844]; disodium selenite [PMID 18175754]; fipronil [PMID 27091632]; isotretinoin [PMID 20436886]; tamoxifen [PMID 15590111]; valproic acid [PMID 23179753, 27188386]; vemurafenib [PMID 26640592].